Conceptual schematic of the miRNA signal pathway regulated by TGFB2-OT1 in autophagy and inflammation
A new microRNA signal pathway regulated by long noncoding RNA TGFB2-OT1 in autophagy and inflammation of vascular endothelial cells. ShuYa Huang, et al. Autophagy. 2015 Dec;11(12):2172-2183. PMC4835209, F8

Conceptual schematic of the miRNA signal pathway regulated by TGFB2-OT1 in autophagy and inflammation. LPS and oxLDL promote TIA1 expression via NUPR1. TIA1 is responsible for TGFB2-OT1 processing from 3′UTR of TGFB2. TGFB2-OT1, as a miRNA sponge, decoys MIR3960, MIR4488, and MIR4459, then elevates CERS1, NAT8L, ATG13, and LARP1 protein levels. LARP1 further increases the levels of ATG3, ATG7 and SQSTM1. CERS1 and NAT8L regulate autophagy by affecting mitochondria. ATG13, ATG3 and ATG7 modulate autophagy. The elevated synthesis of SQSTM1 protein activates RELA and CASP1, increase levels of inflammatory cytokines IL6, IL8 and IL1B, and thereby induce inflammation. 3BDO induces TIA1 phosphorylation via FKBP1A and MTORC1, which may result in inhibition of TGFB2-OT1 processing, autophagy and inflammation induced by TGFB2-OT1.

Possible Homo sapiens genes, matched automatically to the figure's text: FKBP1A, MTOR, NUPR1, TIA1, TGFB2-OT1, TGFB2, MIR4488, MIR3960, LARP1, CERS1, ASPNAT, ATG13, ATG3, ATG7, SQSTM1, CASP1, RELA, IL1B, IL6
